Arf6 signaling events

Organism: Homo sapiens
Source: NCI-Nature Pathway Interaction Database arf6_pathway

Outcomes:
- desensitization of G-protein coupled receptor protein signaling pathway: activated by: LHCGR/beta Arrestin2

Steps (the source gives no order; links and order are inferred where one step's product is used by another):

1. Complex assembly
Inputs: CENTA1 (ADAP1) [cytoplasm] + KIF13B [plasma membrane]
Outputs: CENTA1/KIF3B [plasma membrane]
Activated by: the process microtubule-based process
Where:
  CENTA1/KIF3B = complex of KIF13B, CENTA1 (ADAP1) {inactive}
References, PMID: 15923660
Followed by: step 2

2.
Inputs: Arf6/GTP {active} [plasma membrane]
Outputs: Phosphate + ARF6/GDP {inactive, form 1} [plasma membrane]
Catalysed by: CENTA1 (ADAP1) {active} [plasma membrane] | PI-3-4-5-P3 [plasma membrane]
Inhibited by: CENTA1/KIF3B [plasma membrane]
Where:
  Arf6/GTP {active} = complex of Arf6, GTP
  ARF6/GDP {inactive, form 1} = complex of Arf6, GDP
References, PMID: 10448098, 15923660, 10333475, 14625293
Followed by: step 15, step 7, step 4, step 6

3. Transport
Inputs: ARF6/GDP {inactive, form 1} [endosome]
Outputs: ARF6/GDP {inactive, form 1} [plasma membrane]
Catalysed by: TRE17 (USP6)
References, PMID: 15509780
Followed by: step 15, step 7, step 4, step 6

4. Transport
Inputs: beta Arrestin2 (ARRB2) [plasma membrane] + GTP + ARF6/GDP {inactive, form 1} [plasma membrane]
Outputs: GDP + beta Arrestin2 (ARRB2) [cytoplasm] + Arf6/GTP {active} [plasma membrane]
Catalysed by: LHGCR (LHCGR) {active} [integral to membrane]
Activated by: the process receptor agonist activity
References, PMID: 10811902
Followed by: step 5

5. Complex assembly
Inputs: LHCGR {active} [plasma membrane] + beta Arrestin2 (ARRB2) [cytoplasm]
Outputs: LHCGR/beta Arrestin2 [plasma membrane]
Where:
  LHCGR/beta Arrestin2 = complex of beta Arrestin2 (ARRB2), LHCGR {active}
References, PMID: 10811902
Followed by: desensitization of G-protein coupled receptor protein signaling pathway

6.
Inputs: ARF6/GDP {inactive, form 1}
Outputs: ARF6/GDP {inactive, form 2}
Location: plasma membrane
Catalysed by: FBXO8
Where:
  ARF6/GDP {inactive, form 2} = complex of Arf6 {ubiquitination}, GDP
References, PMID: 18094045
Followed by: step 22

7.
Inputs: GTP + ARNO/beta Arrestin1-2 [plasma membrane] + ARF6/GDP {inactive, form 1} [plasma membrane]
Outputs: GDP + Arf6/GTP {active} [plasma membrane] + ARNO/beta Arrestin1-2 [plasma membrane]
Catalysed by: beta 2 adrenergic receptor (ADRB2) {active} [integral to membrane]
Activated by: the process receptor agonist activity
Where:
  ARNO/beta Arrestin1-2 = complex of beta Arrestin1-2, ARNO (CYTH2) {active}
  beta Arrestin1-2 = any of beta Arrestin2 (ARRB2), beta Arrestin1 (ARRB1)
References, PMID: 11533043

8. Complex assembly
Inputs: IPCEF1 [cytoplasm] + ARNO (CYTH2) [cytoplasm]
Outputs: IPCEF1/ARNO [plasma membrane]
Catalysed by: EGFR/EGFR/EGF/EGF {form 3} [integral to membrane]
Where:
  IPCEF1/ARNO = complex of ARNO (CYTH2) {active}, IPCEF1
  EGFR/EGFR/EGF/EGF {form 3} = complex of 2 EGFR {active, O4'-phospho-L-tyrosine at 1092, O4'-phospho-L-tyrosine at 1110}, 2 EGF
References, PMID: 12920129
Followed by: step 9

9.
Inputs: ARF6/GDP {inactive, form 1} + GTP
Outputs: GDP + Arf6/GTP {active} [plasma membrane]
Catalysed by: IPCEF1/ARNO [plasma membrane]
References, PMID: 12920129

10. Complex assembly
Inputs: ARNO (CYTH2) + GNAQ {active}
Outputs: GNAQ/ARNO
Location: plasma membrane
Where:
  GNAQ/ARNO = complex of ARNO (CYTH2) {active}, GNAQ {active}
References, PMID: 17846866, 16650966
Followed by: step 11

11.
Inputs: ARF6/GDP {inactive, form 1} + GTP
Outputs: Arf6/GTP {active} + GDP
Catalysed by: GNAQ/ARNO [plasma membrane]
References, PMID: 17846866, 16650966

12. Complex assembly
Inputs: ARFGEP100 (IQSEC1) + EGFR/EGFR/EGF/EGF {form 3} [integral to membrane]
Outputs: EGFR/EGFR/EGF/EGF/ARFGEP100 [integral to membrane]
Where:
  EGFR/EGFR/EGF/EGF/ARFGEP100 = complex of 2 EGFR {active, O4'-phospho-L-tyrosine at 1092, O4'-phospho-L-tyrosine at 1110}, 2 EGF, ARFGEP100 (IQSEC1) {active}
References, PMID: 18084281
Followed by: step 13

13.
Inputs: ARF6/GDP {inactive, form 1} + GTP
Outputs: GDP + Arf6/GTP {active} [plasma membrane]
Catalysed by: EGFR/EGFR/EGF/EGF/ARFGEP100 [integral to membrane]
References, PMID: 18084281

14. Complex assembly
Inputs: EFA6 (PSD) + PI-4-5-P2
Outputs: EFA6/PI-4-5-P2
Location: plasma membrane
Activated by: the process actin filament binding
Where:
  EFA6/PI-4-5-P2 = complex of PI-4-5-P2, EFA6 (PSD) {active}
References, PMID: 18490450
Followed by: step 15

15.
Inputs: GTP + ARF6/GDP {inactive, form 1} [plasma membrane]
Outputs: GDP + Arf6/GTP {active} [plasma membrane]
Catalysed by: EFA6/PI-4-5-P2 [plasma membrane]
References, PMID: 15126638, 10075920, 18490450

16. Complex assembly
Inputs: ARF6/GDP {inactive, form 1} + GULP (GULP1) + ACAP1 (GULP1)
Outputs: ARF6/GDP/GULP/ACAP1
Where:
  ARF6/GDP/GULP/ACAP1 = complex of Arf6, GULP (GULP1), ACAP1 {inactive}, GDP
References, PMID: 17398097
Followed by: step 17

17.
Inputs: Arf6/GTP {active}
Outputs: ARF6/GDP {inactive, form 1} + Phosphate
Catalysed by: PI-4-5-P2 | ACAP1 {active} | Phosphatidic acid
Inhibited by: ARF6/GDP/GULP/ACAP1
References, PMID: 18003747, 11062263, 17398097, 17077126

18. Transport with reaction
Inputs: ARNO (CYTH2) [cytoplasm]
Outputs: ARNO (CYTH2) {active} [plasma membrane]
Catalysed by: PI-3-4-5-P3 [plasma membrane]
References, PMID: 9550703, 10642533
Followed by: step 22

19. Transport with reaction
Inputs: GRP1 (CYTH3) [cytoplasm]
Outputs: GRP1 (CYTH3) {active} [plasma membrane]
Catalysed by: PI-3-4-5-P3 [plasma membrane]
References, PMID: 10480924, 10913124, 9742223
Followed by: step 20

20.
Inputs: ARF6/GDP {inactive, form 1} + GTP
Outputs: GDP + Arf6/GTP {active} [plasma membrane]
Catalysed by: GRP1 (CYTH3) {active} [plasma membrane]
References, PMID: 10480924

21. Transport with reaction
Inputs: ARNO (CYTH2) [cytoplasm]
Outputs: ARNO (CYTH2) {active} [plasma membrane]
Catalysed by: Arf6/GTP {active} [plasma membrane]
References, PMID: 17409355
Followed by: step 22

22.
Inputs: ARF6/GDP {inactive, form 2} [plasma membrane] + ARF6/GDP {inactive, form 1} + GTP
Outputs: ARF6/GDP {inactive, form 2} [plasma membrane] + GDP + Arf6/GTP {active} [plasma membrane]
Catalysed by: ARNO (CYTH2) {active} [plasma membrane] | PI-4-5-P2 [plasma membrane]
References, PMID: 18094045, 11481345, 9417041, 11342560

23.
Inputs: ARF6/GDP {inactive, form 1} + GTP
Outputs: GDP + Arf6/GTP {active} [plasma membrane]
Catalysed by: AGTR1 {active} [integral to membrane]
References, PMID: 17122362, 17719203

24. Complex assembly
Inputs: Arf6/GTP {active}
Location: plasma membrane

25.
Inputs: ARF6/GDP {inactive, form 1} + GTP
Outputs: GDP + Arf6/GTP {active} [plasma membrane]
Catalysed by: TSHR {active} [integral to membrane]
References, PMID: 15775968

26.
Inputs: ARF6/GDP {inactive, form 1} + GTP
Outputs: Arf6/GTP {active} + GDP
Catalysed by: Gq family
Where:
  Gq family = any of GNA11, GNAQ, GNA15, GNA14
References, PMID: 10779358

27.
Inputs: ARF6/GDP {inactive, form 1} + GTP
Outputs: GDP + Arf6/GTP {active} [plasma membrane]
Catalysed by: ARFGEP100 (IQSEC1) {active} [plasma membrane]
References, PMID: 16461286, 11226253

28. Complex assembly
Inputs: Arf6/GTP {active}
Location: plasma membrane

29.
Inputs: ARF6/GDP {inactive, form 1} + GTP
Outputs: Arf6/GTP {active} + GDP
Activated by: the process fibronectin binding
References, PMID: 18026091

30. Complex assembly
Inputs: Arf6/GTP {active}

31.
Inputs: ARF6/GDP {inactive, form 1} + GTP
Outputs: GDP + Arf6/GTP {active} [plasma membrane]
Catalysed by: HGF/MET
Where:
  HGF/MET = complex of MET {active, O-phospho-L-serine at 956, O4'-phospho-L-tyrosine at 1093, O4'-phospho-L-tyrosine at 1230, O4'-phospho-L-tyrosine at 1234, O4'-phospho-L-tyrosine at 1235, O4'-phospho-L-tyrosine at 1313, O4'-phospho-L-tyrosine at 1349, O4'-phospho-L-tyrosine at 1356, O4'-phospho-L-tyrosine at 1365}, HGF
References, PMID: 12447393, 11532961

32.
Inputs: ARF6/GDP {inactive, form 1} + GTP
Outputs: GDP + Arf6/GTP {active} [plasma membrane]
Catalysed by: Src {active, O4'-phospho-L-tyrosine at 419}
References, PMID: 11532961

33.
Inputs: ARF6/GDP {inactive, form 1} + GTP
Outputs: Arf6/GTP {active} + GDP
Catalysed by: alphaIIb/beta3 Integrin [integral to membrane]
Inhibited by: alphaIIb/beta3 Integrin/paxillin/GIT1 [integral to membrane]
Where:
  alphaIIb/beta3 Integrin = complex of alphaIIb Integrin (ITGA2B), beta3 Integrin (ITGB3)
  alphaIIb/beta3 Integrin/paxillin/GIT1 = complex of alphaIIb Integrin (ITGA2B), beta3 Integrin (ITGB3), GIT1, paxillin (PXN)
References, PMID: 15793570

34.
Inputs: Arf6/GTP {active} [plasma membrane]
Outputs: ARF6/GDP {inactive, form 1} + Phosphate
Catalysed by: Ephrin A1/EPHA2/NCK1/GIT1 {active} [cell-cell junction] | GIT1 {active}
Where:
  Ephrin A1/EPHA2/NCK1/GIT1 {active} = complex of 2 Ephrin A1 (EFNA1), NCK1, 2 EPHA2 {O4'-phospho-L-tyrosine at 594}, GIT1 {active}
References, PMID: 19193766

35.
Inputs: ARF6/GDP {inactive, form 1} + GTP
Outputs: Arf6/GTP {active} + GDP
Activated by: the process somatostatin receptor activity
References, PMID: 17353194

36.
Inputs: Arf6/GTP {active} [plasma membrane]
Outputs: ARF6/GDP {inactive, form 1} + Phosphate
Catalysed by: PI-3-4-5-P3 | PI-4-5-P2 | ARAP2 {active}
References, PMID: 17077126

37.
Inputs: ARF6/GDP {inactive, form 1} + GTP
Outputs: Arf6/GTP {active} + GDP
References, PMID: 18164504

38. Complex assembly
Inputs: Arf6/GTP {active}

39.
Inputs: ARF6/GDP {inactive, form 1} + GTP
Outputs: GDP + Arf6/GTP {active} [endosome]
Activated by: the process endosomal lumen acidification
References, PMID: 11278939

40.
Inputs: Arf6/GTP {active}
Outputs: ARF6/GDP {inactive, form 1} + Phosphate
Catalysed by: ACAP2 {active} | PI-4-5-P2 | Phosphatidic acid
References, PMID: 18003747, 11062263

Participating genes (36): ACAP1, ACAP2, ADAP1, ADRB2, AGTR1, ARAP2, ARF6, ARRB1, ARRB2, CYTH2, CYTH3, EFNA1, EGF, EGFR, EPHA2, FBXO8, GIT1, GNA11, GNA14, GNA15, GNAQ, GULP1, HGF, IPCEF1, IQSEC1, ITGA2B, ITGB3, KIF13B, LHCGR, MET, NCK1, PSD, PXN, SRC, TSHR, USP6